Disease: Karayol-Borroto-Haghshenas neurodevelopmental syndrome
KEGG disease H02837
Category: Congenital malformation

Karayol-Borroto-Haghshenas neurodevelopmental syndrome (KBHS) is a novel neurodevelopmental disorder with intellectual disability, developmental delay, motor issues, seizures, dysmorphisms, and a specific blood methylation episignature. It has been reported that mutations in MSL2 cause this syndrome. MSL2 encodes a member of the MSL complex, an epigenetic regulator acetylating histone H4.

## Genes
- MSL2 (MSL complex subunit 2)

## Classification
- Human diseases in ICD-11 classification > 20 Developmental anomalies > LD90  Conditions with disorders of intellectual development as a relevant clinical feature

## Cross-references
- ICD-11: LD90.Y
- OMIM: 620985

## References
- Karayol R et al. MSL2 variants lead to a neurodevelopmental syndrome with lack of coordination, epilepsy, specific dysmorphisms, and a distinct episignature. Am J Hum Genet 111:1330-1351 (2024) doi:10.1016/j.ajhg.2024.05.001
